Pathway figure: KATP Channel Inhibitors and Their Effects on Cancer Cell Signaling
Paper: Exploring the Role of Surface and Mitochondrial ATP-Sensitive Potassium Channels in Cancer: From Cellular Functions to Therapeutic Potentials. Dong-Oh Moon, et al. Int J Mol Sci. 2024 Feb;25(4). PMC10888650, F5
Possible Homo sapiens genes, matched automatically to the figure's text: VEGFA, VEGFB, VEGFC, VEGFD, PGF, AKT1, AKT2, AKT3, PRKAA1, PRKAA2, PRKAB1, PRKAB2, PRKAG1, PRKAG2, PRKAG3, NFKB1, MTOR, FOXO3, TP53, TP63, TP73, CDKN1A, TCEAL1, NSG1, H3P16, TNFSF10

Caption: KATP Channel Inhibitors and Their Effects on Cancer Cell Signaling. KATP channel inhibitors, including Glyburide, Glipizide, Gliclazide, Nateglinide, and Repaglinide, modulate key signaling pathways in cancer cells. These agents impact angiogenesis through VEGF signaling, induce TRAIL resistance via the p-Akt and p-mTOR pathways, promote cell cycle arrest by activating AMPK and enhancing p53/p21, inhibit cell growth through NF-κB pathways, and affect oxidative stress management through the FOXO3 axis. The representation underscores the multifaceted roles of KATP channel inhibitors as modulators of cancer cell dynamics. Cartoon in Figure 5 was created with BioRender.com
